Disease: pancreatic ductal adenocarcinoma
Species: Homo sapiens
Database: PhosphoSitePlus disease-associated sites

Proteins with increased modification (2):
- RELA (RELA proto-oncogene, NF-kB subunit): S536-p increased; PMID 29363544
- IRAK4 (interleukin 1 receptor associated kinase 4): T345-p increased; PMID 29363544
